Nef mediated downregulation of MHC class I complex cell surface expression

Organism: Homo sapiens
Source: Reactome R-HSA-164940; GO: negative regulation of defense response to virus (GO:0050687)

Down-regulation of MHC class I involves Nef-mediated connection in the endosomes between MHC-I's cytoplasmic tail and the phosphofurin acidic cluster sorting protein-1 (PACS-1)-dependent protein-sorting pathway. Down-regulation of MHC I protects HIV-infected cells from host CTL response.
Evidence (PubMed): 15569716, 9586638, 10707087, 12414957, 12526811, 11593029, 8612235

Part of: Nef-mediates down modulation of cell surface receptors by recruiting them to clathrin adapters

Steps in order:

(1) Formation of MHC I:Nef Complex
class I MHC complex [Golgi membrane] + myristoylated nef [cytosol] => Nef:class I MHC complex [Golgi membrane]
Nef disrupts the transport of major histocompatibility complex class I molecules by first binding to the the cytoplasmic side of the transmembrane complex.
Where:
  class I MHC complex = complex of B2M(21-119), HLA-A
  myristoylated nef: with N-myristoylglycine at 1
  Nef:class I MHC complex = complex of class I MHC complex, myristoylated nef
Evidence (PubMed): 15569716
Next: step 2

(2) Formation of MHC I:Nef:AP-1:PACS-1 Complex
Nef:class I MHC complex [Golgi membrane] + AP-1 Complex [cytosol] + PACS1 [cytosol] => Nef:class I MHC complex:Ap-1:PACS-1 Complex [Golgi membrane]
The complex formed by Nef and the major histocompatibility complex class I molecules creates binding sites for PACS-1 and the AP-1 complex.
Where:
  AP-1 Complex = complex of AP-1 mu, AP1G1, AP1B1, AP-1 sigma
  AP-1 mu = any of AP1M1, AP1M2
  AP-1 sigma = any of AP1S1, AP1S2, AP1S3
  Nef:class I MHC complex:Ap-1:PACS-1 Complex = complex of class I MHC complex, AP-1 Complex, PACS1, myristoylated nef
Evidence (PubMed): 15569716
Next: step 3

(3) Transport of MHC I:Nef:AP-1:PACS-1 Complex
Nef:class I MHC complex:Ap-1:PACS-1 Complex [Golgi membrane] => Nef:class I MHC complex:AP-1:PACS-1 Complex [early endosome membrane]
The complex of Nef, major histocompatibility complex class I molecules, PACS-1 and AP-1 is transported from the trans-Golgi network to an endosome, where the MHC I complex will be degraded.
Where:
  Nef:class I MHC complex:AP-1:PACS-1 Complex = complex of class I MHC complex, AP-1 Complex, PACS1, myristoylated nef
Evidence (PubMed): 15569716
Next: step 4

(4) Degradation of MHC I Complex
Nef:class I MHC complex:AP-1:PACS-1 Complex [early endosome membrane] => AP-1 Complex [cytosol] + PACS1 [cytosol] + myristoylated nef [cytosol]
Once the complex of Nef, major histocompatibility complex class I molecules, PACS-1 and AP-1 arrives at the endosome, the MHC I complex is targeted for degradation.
Evidence (PubMed): 15569716

Genes (10): AP1B1, AP1G1, AP1M1, AP1M2, AP1S1, AP1S2, AP1S3, B2M, HLA-A, PACS1
HIV-1 M:B_HXB2R genes: nef